MNXR154891: Biomass component: Triacylglycerides (TAGs)

Reaction: 1000 Biomass: Triacylglycerides (MNXM1092612) = 7.27693304591953 Triacylglycerol (16:1(9Z)/16:1(9Z)/16:1(9Z)) (MNXM1094195) + 1051.595677351 Triacylglycerol (20:5(5Z,8Z,11Z,14Z,17Z)/20:5(5Z,8Z,11Z,14Z,17Z)/20:5(5Z,8Z,11Z,14Z,17Z)) (MNXM1094232)
Not balanced or not checked.
Compounds:
- Biomass: Triacylglycerides (MNXM1092612; biggM:biomass_tag)
- Triacylglycerol (16:1(9Z)/16:1(9Z)/16:1(9Z)) (MNXM1094195; biggM:tag1619Z1619Z1619Z)
- Triacylglycerol (20:5(5Z,8Z,11Z,14Z,17Z)/20:5(5Z,8Z,11Z,14Z,17Z)/20:5(5Z,8Z,11Z,14Z,17Z)) (MNXM1094232; biggM:tag205n3205n3205n3)

The same reaction in each source database:
- BiGG BIOMASS_TAG_c (Biomass component: Triacylglycerides (TAGs)): Biomass: Triacylglycerides = 0.00727693304591953 Triacylglycerol (16:1(9Z)/16:1(9Z)/16:1(9Z)) + 1.051595677351 Triacylglycerol (20:5(5Z,8Z,11Z,14Z,17Z)/20:5(5Z,8Z,11Z,14Z,17Z)/20:5(5Z,8Z,11Z,14Z,17Z))
